Systems Modeling of Anti-apoptotic Pathways in Prostate Cancer: Psychological Stress Triggers a Synergism Pattern Switch in Drug Combination Therapy
Systems Modeling of Anti-apoptotic Pathways in Prostate Cancer: Psychological Stress Triggers a Synergism Pattern Switch in Drug Combination Therapy. Xiaoqiang Sun, et al. PLoS Comput Biol. 2013 Dec;9(12):e1003358. PMC3854132, F1

Phosphorylated BAD is critical for the anti-apoptotic effect of multiple signaling pathways, while dephosphorylated BAD has a pro-apoptotic effect. Stress, EGF, and PI3K can activate independent signaling pathways that phosphorylate BAD. Stress, represented by epinephrine (or VIP) can promote the phosphorylation of BAD at Ser112 via activation of cAMP and PKA. EGF phosphorylates BAD at Ser112 through the Ras/Raf-MEK/ERK-KinaseX pathway and at Ser136 through the Rac-PAK pathway. PI3K transmits signals to Ser136 through AKT activation, and AKT can partially regulate Ser112. The anti-apoptotic role of the activation of CREB and Mcl-1 induced by stress was determined by comparing the predictive power of different models. Multiple drugs targeting different signaling pathways were integrated into the model.

Automatic matches of the figure's words to Homo sapiens gene names (unchecked): EGF, PTEN, EGFR, VIP, MCL1, BAD
